Reactions and enzymes of one metabolic pathway
1. genistein-7-glucopyranoside + H2O = genistein + beta-D-glucose
   enzyme: lactase (EC 3.2.1.108) [Homo sapiens LCT]; beta-apiosyl-beta-glucosidase (EC 3.2.1.161); beta-glucosidase (EC 3.2.1.21) [Homo sapiens GBA3; Escherichia coli K-12 bglX; Arabidopsis thaliana BGLU1, BGLU2, BGLU3, BGLU4, BGLU5, BGLU6, BGLU7, BGLU8, BGLU9, BGLU10, BGLU11, BGLU12]; glycosylceramidase (EC 3.2.1.62) [Homo sapiens LCT]; Pyrococcus furiosus beta-glycosidase (EC 3.2.1.B28)
   note: natural substrates
   ids: MetaCyc RXN-3590; SABIO-RK 12348,12362; BRENDA BS140028,BS373267
2. malonyl CoA + genistein 7-O-glucoside = CoA + genistein 7-O-glucoside 6''-O-malonylester
   enzyme: isoflavone-7-O-beta-glucoside 6''-O-malonyltransferase (EC 2.3.1.115)
   note: The malonylation of isoflavone glucosides has been suggested to be prerequisite for efficient passage of those compounds through the tonoplast. Malonylation renders the isoflavone glucosides more water soluble, consequently more suitable for vacuole storage. The malonylation step has been discussed as final step of the isoflavone conjugates biosynthesis |CITS: [6639051]|.  However, the isoflavone-7-O-glucoside 6"-malonate malonyltransferase activity had been found strongly inhibited by distinct isoflavone-specific malonylesterase and glucohydrolase activities in crude extracts of Cicer arietinum, which rather points at the existence of an isoflavone conjugate cycle with a subcellular compartmentation of the enzyme |CITS: [6497385]|.; natural substrates
   ids: KEGG R07757; MetaCyc RXN-3583; BRENDA BS320325
3. UDP-glucose + genistein = UDP + genistein 7-O-beta-D-glucoside
   enzyme: isoflavone 7-O-glucosyltransferase (EC 2.4.1.170) [Homo sapiens UGT3A1, UGT3A2; Mus musculus Ugt3a1, Ugt3a2]; flavone 7-O-beta-glucosyltransferase (EC 2.4.1.81)
   note: Plant glucosyltransferases are recognized to possess a pronounced capability to glucosylate a broad range of various compounds, ranging from phenols, aromatic acids, coumarins, cyanogenic glucosides, glucosinolates  to flavonoids, anthocyanins and monolignols. The glucosylation of selected isoflavones is the first committed reaction towards the interconversion cycle of isoflavone conjugates. The remarkable high specificity of the purified glucosyltransferase for such isoflavones underlines the involvement of those conjugates in the flexible production of defense compounds in legumes.; natural substrates
   ids: KEGG R02932; MetaCyc RXN-3581; SABIO-RK 2791; BRENDA BS322257
4. malonylgenistin + H2O = H+ + malonate + genistin
   enzyme: no enzyme assigned
   note: The isoflavone-7-O-glucoside-6''-malonate malonylesterase is considered to catalyze the first step in the retrieval of isoflavone aglycons from the conjugate cycle. However, the liberation of malonic acid has not been reported in Spinacia oleracea and Phaseolus vulgaris indicating that the malonylation of 7-O-glucosides may not be mandatory for all plants |CITS: [4643301]|. Nevertheless, the high specificity of the enzyme for isoflavone malonylglucoside (e.g. biochanin A-7-O-glucoside-6"-O-malonate) adds to the body of evidence for an existing interconversion isoflavone conjugate cycle.; natural substrates
   ids: MetaCyc RXN-3592
Gene names in square brackets are Swiss-Prot proteins with that EC number.

Pathway: genistein conjugates interconversion (MetaCyc pathway; reactions matched in BKMS-react)